S-Adenosylmethionine
organism not stated, Comparative Toxicogenomics Database, MeSH D012436

S-Adenosylmethionine affects the expression of protein:
- APP, PSEN1 (PMID 15607954)

S-Adenosylmethionine results in increased activity of protein:
- CBS (PMID 23665415)

Interactions in context:
- [[Folic Acid deficiency co-treated with Vitamin B 12 deficiency] results in decreased abundance of S-Adenosylmethionine] which results in increased expression of APP protein (PMID 15607954)
- [1,2-linoleoylphosphatidylcholine co-treated with S-Adenosylmethionine] inhibits the reaction [LEP protein results in increased abundance of Hydrogen Peroxide] (PMID 16996477)
- [MAT1A protein results in increased metabolism of Methionine] which results in increased chemical synthesis of S-Adenosylmethionine (PMID 23665415)
- [[Folic Acid deficiency co-treated with Vitamin B 12 deficiency] results in decreased abundance of S-Adenosylmethionine] which results in increased expression of PSEN1 protein (PMID 15607954)
